A compound

Properties
- Formula: C9H16N2O5
- Exact mass: 232.1059
- Mol weight: 232.23

Reactions
- gamma-Glutamyl-gamma-aminobutyraldehyde + NAD+ + H2O <=> this compound + NADH + H+ (R07417, EC 1.2.1.99, 1.2.1.-)
- gamma-Glutamyl-gamma-aminobutyraldehyde + NADP+ + H2O <=> this compound + NADPH + H+ (R07418, EC 1.2.1.99)
- this compound + H2O <=> 4-Aminobutanoate + L-Glutamate (R07419, EC 3.5.1.94)

Pathways
- Arginine and proline metabolism (map00330)
- Metabolic pathways (map01100)

Modules
- GABA biosynthesis, prokaryotes, putrescine => GABA (M00136)

The compound described above: 4-(L-gamma-Glutamylamino)butanoate
KEGG compound C15767
Also called: 4-(gamma-L-Glutamylamino)butanoate; gamma-Glutamyl-gamma-aminobutyrate; 4-(Glutamylamino)butanoate; gamma-Glutamyl-GABA

Cross-references
- PubChem: 47205093
- ChEBI: 178402 49260
- NIKKAJI: J2.796.144D
